Aflatoxin biosynthesis in Aspergillus flavus

Class: Mycotoxin biosynthesis

Member: O-methylsterigmatocystin oxidoreductase, gene ordA, UniProt P0CT93, EC 1.14.14.117
  8-O-methylsterigmatocystin + 2 reduced [NADPH--hemoprotein reductase] + 2 O2 = aflatoxin B1 + methanol + 2 oxidized [NADPH--hemoprotein reductase] + CO2 + H2O + 2 H(+) [RHEA:35759]
  8-O-methyldihydrosterigmatocystin + 2 reduced [NADPH--hemoprotein reductase] + 2 O2 = aflatoxin B2 + methanol + 2 oxidized [NADPH--hemoprotein reductase] + CO2 + H2O + 2 H(+) [RHEA:35763]
  Cofactors: heme
  Function: Converts O-methylsterigmatocystin (OMST) to aflatoxin B1 and converts dihydro-O-methylsterigmatocystin (DHOMST) to aflatoxin B2 in the aflatoxin biosynthesis pathway.
